Pathway: 4-amino-4-deoxy-beta-L-arabinose-lipid A biosynthesis
Organism: Pseudomonas aeruginosa (strain UCBPP-PA14)

Class: Lipopolysaccharide metabolism

Member: Undecaprenyl phosphate-alpha-4-amino-4-deoxy-L-arabinose arabinosyl transferase, gene arnT (PA14_18330), UniProt Q02R27, EC 2.4.2.43
  4-amino-4-deoxy-alpha-L-arabinopyranosyl di-trans,octa-cis-undecaprenyl phosphate + lipid IVA = lipid IIA + di-trans,octa-cis-undecaprenyl phosphate.
  Location: Cell inner membrane; Multi-pass membrane protein
  Evidence for the pathway: by sequence model
